# OxyS regulon

Organism: Escherichia coli K-12 MG1655
Source: RegulonDB 14.5
Regulator type: small RNA
Targets: 10 genes (4 activated, 6 repressed, 0 both)
Sequences: binding site in capitals, flanks in lower case

Regulated transcription units and genes:
- rpoS: rpoS, RNA polymerase sigma factor RpoS
    repressor; weak evidence (inferred from mutant phenotype). PMID 21889623, 22040174, 9774349
- fhlA: fhlA, DNA-binding transcriptional activator FhlA
    repressor, site cggtgctttcCTGgaagaacaaa at -12.0 from the first gene; strong evidence (inferred from direct assay; site mutation). PMID 11804582, 20927406, 37380360, 9774350
    repressor, site tctcggacaaCAAGGgttgttcgac at 35.0 from the first gene; weak evidence (inferred from direct assay; inferred from mutant phenotype). PMID 10903857, 11804582, 20927406, 37380360
- flhDC: flhD, DNA-binding transcriptional dual regulator FlhD; flhC, DNA-binding transcriptional dual regulator FlhC
    repressor, site aaaataaagtTGGTTATTCTGGGTGGGAAtaatgcatac at -12.0 from the first gene; strong evidence (site mutation; inferred from mutant phenotype). PMID 22925049
- nusG: nusG, transcription termination/antitermination factor NusG
    repressor, site gtatcctttaTCACTGGCCTGAGGTTCTGAGATGTCTGAAGCTcctaaaaagc at -5.0 from the first gene; weak evidence (gene expression analysis; inferred from high throughput direct assay). PMID 29237698
- mepS: mepS, peptidoglycan endopeptidase/peptidoglycan L,D-carboxypeptidase
    repressor, site tgtcgttaagGACTTCAAGGgaaaacaaac at -18.5 from the first gene; strong evidence (inferred from expression pattern; site mutation). PMID 38071477
- iscRSUA: iscR, DNA-binding transcriptional dual regulator IscR; iscS, cysteine desulfurase IscS; iscU, scaffold protein for [Fe-S] cluster assembly; iscA, iron-sulfur cluster insertion protein IscA
    activator, site aaaaaaccccGGGCAGGGGCGAGtttgaggtga at -25.0 from the first gene; strong evidence (site mutation; inferred from high throughput direct assay). PMID 39495911

Encoded by: oxyS
Also called: OxyS
